A KEGG ortholog group

Diseases
- Cataract (H01202)
- Neurodevelopmental disorder with dysmorphic facies and skeletal anomalies (H02460)

Functional classification
- KEGG Orthology (KO) > Brite Hierarchies > Protein families: signaling and cellular processes > Ion channels
- Ion channels > Voltage-gated cation channels > Transient receptor potential channel (TRP)

This ortholog is transient receptor potential cation channel subfamily M member 3.
KEGG ortholog K04978
Symbol: TRPM3

Genes in model organisms
- Homo sapiens (human): TRPM3
- Mus musculus (house mouse): Trpm3
- Drosophila melanogaster (fruit fly): Trpm
- Caenorhabditis elegans (nematode): gtl-2, gon-2
- Rattus norvegicus (rat): Trpm3
- Danio rerio (zebrafish): trpm3

Cross-references
- GO: 0005262 0005227
- TC: 1.A.4.5.6 1.A.4.5.9 1.A.4.5.10

References
- Grimm C et al. Molecular and functional characterization of the melastatin-related cation channel TRPM3. J Biol Chem 278:21493-501 (2003) doi:10.1074/jbc.M300945200
